Text mining of the figure suggests these Homo sapiens genes: H19, SMAD2, SMAD3, SMAD1, SMAD5, SMAD7, SMURF2, SMAD4, RUNX1, SOX9, MAPKAPK2, GSK3B, APC, CTNNB1, SMAD6

Caption: Crosstalk of the BMP with other signaling pathways in musculoskeletal disorders (Created with BioRender.com.)
Paper: Insights into the bone morphogenetic protein signaling in musculoskeletal disorders: Mechanisms and crosstalk. Bo Chen, et al. J Orthop Translat. 2025 May;52(NA). PMC12145526, F7
Pathway figure: Crosstalk of the BMP with other signaling pathways in musculoskeletal disorders (Created with BioRender
